CircRNA and cancer-associated signaling pathways
Advances in circular RNAs and their roles in breast Cancer. Xuehui Wang, et al. J Exp Clin Cancer Res. 2018;37:206. PMC6116371, F3

CircRNA regulates the proliferation and progression of breast cancer via cancer-associated signaling pathways: (J) ciRS -7 could act as a miR-7 inhibitor to weaken the suppression of miR-7 to STAT3 pathway; (K) ciRS -7 could participate in the activation of EGFR pathway via inhibiting miR-7; (L) circ-Foxo3 can up-regulate Foxo3 protein levels by binding to a number of microRNAs shared with the Foxo3 linear mRNA, inducing cell apoptosis and inhibit progression of breast cancer through PI3K/AKT/FOXO pathway

Text mining of the figure suggests these Homo sapiens genes: EGFR, SETDB1, STAT3
